iECIAI39_1322: Inorganic Ion Transport and Metabolism
Organism: Escherichia coli IAI39
116 reactions and 76 genes.

1. Silver transport out via proton antiport
   Silver [cytosol] + H+ [extracellular space] => Silver [extracellular space] + H+ [cytosol]
   Genes: cusC and cusF and cusB and cusA

2. Aerobactin reductase
   2 Aerobactin + FADH2 => 2 Aerobactin minus Fe3 + FAD + 2 Fe2+ + 2 H+  (cytosol)

3. Aerobactin secretion (to periplasm)
   Aerobactin minus Fe3 [cytosol] + H+ [periplasm] => Aerobactin minus Fe3 [periplasm] + H+ [cytosol]

4. Iron (Fe+2) transport out via proton antiport (periplasm)
   Fe2+ [cytosol] + H+ [periplasm] => Fe2+ [periplasm] + H+ [cytosol]
   Genes: fieF

5. Iron (II) transport via ABC system (periplasm)
   ATP [cytosol] + Fe2+ [periplasm] + H2O [cytosol] => ADP [cytosol] + Fe2+ [cytosol] + H+ [cytosol] + Phosphate [cytosol]
   Genes: feoB

6. Iron (II) transport in via proton symport (periplasm)
   Fe2+ [periplasm] + H+ [periplasm] => Fe2+ [cytosol] + H+ [cytosol]
   Genes: mntH

7. Iron (+2) transport in via permease (no H+)
   Fe2+ [periplasm] => Fe2+ [cytosol]
   Genes: ygiE

8. Ferroxidase, EC 1.16.3.1
   4 Fe2+ + 4 H+ + O2 => 4 Iron (Fe3+) + 2 H2O  (periplasm)
   Genes: cueO

9. Iron (III) transport via ABC system (periplasm to cytoplasm), EC 3.6.3.30
   ATP [cytosol] + Iron (Fe3+) [periplasm] + H2O [cytosol] => ADP [cytosol] + Iron (Fe3+) [cytosol] + H+ [cytosol] + Phosphate [cytosol]

10. Aerobactin reductase
   2 Aerobactin + Reduced FMN => 2 Aerobactin minus Fe3 + 2 Fe2+ + FMN + 2 H+  (cytosol)

11. Aerobactin reductase
   2 Aerobactin + Reduced riboflavin => 2 Aerobactin minus Fe3 + 2 Fe2+ + 2 H+ + Riboflavin  (cytosol)

12. Aerobactin Fe-loading reaction (spontaneous)
   Aerobactin minus Fe3 + Iron (Fe3+) => Aerobactin  (extracellular space)
   Genes: none (spontaneous)

13. Calcium (Ca+2) transport out via proton antiport (periplasm)
   Calcium [cytosol] + H+ [periplasm] => Calcium [periplasm] + H+ [cytosol]
   Genes: chaA

14. Calcium / sodium antiporter (1:1)
   Calcium [cytosol] + Sodium [periplasm] <=> Calcium [periplasm] + Sodium [cytosol]
   Genes: yrbG

15. Chloride transport out via proton antiport (2:1) (periplasm)
   2 Chloride [periplasm] + H+ [cytosol] => 2 Chloride [cytosol] + H+ [periplasm]
   Genes: clcA or clcB

16. Cuprous Oxidase (Cu+1), EC 1.16.3
   4 Cu+ + 4 H+ + O2 => 4 Copper + 2 H2O  (periplasm)
   Genes: cueO

17. Copper transport in via permease (no H+)
   Copper [periplasm] => Copper [cytosol]
   Genes: ygiE

18. Copper (Cu+2) ABC transporter (periplasm), EC 3.6.3.4
   ATP [cytosol] + Copper [cytosol] + H2O [cytosol] => ADP [cytosol] + Copper [periplasm] + H+ [cytosol] + Phosphate [cytosol]
   Genes: zntA

19. Cyanide sulfurtransferase (periplasmic), EC 2.8.1.1
   Hydrogen cyanide + Thiosulfate => H+ + Sulfite + Thiocyanate  (periplasm)
   Genes: pspE

20. Coprogen(Fe(III)) reductase
   2 Coprogen + FADH2 => 2 Coprogen unloaded (no Fe(III)) + FAD + 2 Fe2+ + 2 H+  (cytosol)

21. Coprogen unloaded secretion
   Coprogen unloaded (no Fe(III)) [cytosol] + H+ [periplasm] => Coprogen unloaded (no Fe(III)) [periplasm] + H+ [cytosol]

22. Coprogen unloaded secretion (extracellular)
   Coprogen unloaded (no Fe(III)) [periplasm] + H+ [periplasm] => Coprogen unloaded (no Fe(III)) [extracellular space] + H+ [cytosol]

23. Coprogen Fe-loading reaction (spontaneaous)
   Coprogen unloaded (no Fe(III)) + Iron (Fe3+) => Coprogen  (extracellular space)
   Genes: none (spontaneous)

24. Coprogen(Fe(III)) reductase
   2 Coprogen + Reduced FMN => 2 Coprogen unloaded (no Fe(III)) + 2 Fe2+ + FMN + 2 H+  (cytosol)

25. Coprogen(Fe(III)) reductase
   2 Coprogen + Reduced riboflavin => 2 Coprogen unloaded (no Fe(III)) + 2 Fe2+ + 2 H+ + Riboflavin  (cytosol)

26. FMNH2-dependent monooxygenase (sulfoacetate)
   Reduced FMN + O2 + Sulfoacetate => FMN + Glyoxylate + H2O + H+ + Sulfite  (cytosol)
   Genes: ssuD

27. Iron transport from ferric-dicitrate via ABC system (periplasm)
   ATP [cytosol] + Fe(III)dicitrate [periplasm] + H2O [cytosol] => ADP [cytosol] + 2 Citrate [cytosol] + Iron (Fe3+) [cytosol] + H+ [cytosol] + Phosphate [cytosol]
   Genes: fecB and fecC and fecD and fecE

28. Ferric 2,3-dihydroxybenzoylserine transport via ABC system (periplasm)
   ATP [cytosol] + Ferric 2,3-dihydroxybenzoylserine [periplasm] + H2O [cytosol] => ADP [cytosol] + Ferric 2,3-dihydroxybenzoylserine [cytosol] + H+ [cytosol] + Phosphate [cytosol]
   Genes: fepB and fepC and fepD and fepG

29. Release of Fe(III) from ferric 2,3-dihydroxybenzoylserine
   Ferric 2,3-dihydroxybenzoylserine => 2,3-dihydroxybenzoylserine + Iron (Fe3+)  (cytosol)

30. Ferric-dicitrate transport via ABC system (periplasm)
   ATP [cytosol] + Fe(III)hydroxamate [periplasm] + H2O [cytosol] => ADP [cytosol] + Fe(III)hydroxamate [cytosol] + H+ [cytosol] + Phosphate [cytosol]
   Genes: fhuB and fhuC and fhuD

31. Fe(III)hydroxamate reductase
   FADH2 + 2 Fe(III)hydroxamate => FAD + 2 Fe2+ + 2 Fe(III)hydoxamate, unloaded + 2 H+  (cytosol)

32. Fe(III)hydroxamate unloaded secretion
   Fe(III)hydoxamate, unloaded [cytosol] + H+ [periplasm] => Fe(III)hydoxamate, unloaded [periplasm] + H+ [cytosol]

33. Fe(III)hydroxamate unloaded secretion (extracellular)
   Fe(III)hydoxamate, unloaded [periplasm] + H+ [periplasm] => Fe(III)hydoxamate, unloaded [extracellular space] + H+ [cytosol]

34. Fe(III) hydroxamate Fe-loading reaction (spontaneaous)
   Iron (Fe3+) + Fe(III)hydoxamate, unloaded => Fe(III)hydroxamate  (extracellular space)
   Genes: none (spontaneous)

35. Fe(III)hydroxamate reductase
   2 Fe(III)hydroxamate + Reduced FMN => 2 Fe2+ + 2 Fe(III)hydoxamate, unloaded + FMN + 2 H+  (cytosol)

36. Fe(III)hydroxamate reductase
   2 Fe(III)hydroxamate + Reduced riboflavin => 2 Fe2+ + 2 Fe(III)hydoxamate, unloaded + 2 H+ + Riboflavin  (cytosol)

37. Ferrichrome transport via ABC system (periplasm), EC 3.6.3.34
   ATP [cytosol] + Ferrichrome [periplasm] + H2O [cytosol] => ADP [cytosol] + Ferrichrome [cytosol] + H+ [cytosol] + Phosphate [cytosol]
   Genes: fhuB and fhuC and fhuD

38. Ferrichrome reductase
   FADH2 + 2 Ferrichrome => FAD + 2 Fe2+ + 2 Ferrichrome minus Fe(III) + 2 H+  (cytosol)

39. Ferrichrome (minus Fe) secretion (to periplasm)
   Ferrichrome minus Fe(III) [cytosol] + H+ [periplasm] => Ferrichrome minus Fe(III) [periplasm] + H+ [cytosol]

40. Ferrichrome (minus Fe) secretion (to extracellular)
   Ferrichrome minus Fe(III) [periplasm] + H+ [periplasm] => Ferrichrome minus Fe(III) [extracellular space] + H+ [cytosol]

41. Ferrichrome Fe(III)-loading reaction (spontaneous)
   Iron (Fe3+) + Ferrichrome minus Fe(III) => Ferrichrome  (extracellular space)
   Genes: none (spontaneous)

42. Ferrichrome reductase
   2 Ferrichrome + Reduced FMN => 2 Fe2+ + 2 Ferrichrome minus Fe(III) + FMN + 2 H+  (cytosol)

43. Ferrichrome reductase
   2 Ferrichrome + Reduced riboflavin => 2 Fe2+ + 2 Ferrichrome minus Fe(III) + 2 H+ + Riboflavin  (cytosol)

44. Fe-enterobactin transport via ABC system (periplasm), EC 3.6.3.34
   ATP [cytosol] + Fe-enterobactin [periplasm] + H2O [cytosol] => ADP [cytosol] + Fe-enterobactin [cytosol] + H+ [cytosol] + Phosphate [cytosol]
   Genes: fepB and fepC and fepD and fepG

45. Fe-enterobactin reduction (Fe(III)-unloading)
   FADH2 + 2 Fe-enterobactin => 2 Enterochelin + FAD + 2 Fe2+ + 2 H+  (cytosol)

46. Enterochelin Esterase, EC 3.1.1
   Enterochelin + 3 H2O => 3 2,3-dihydroxybenzoylserine + 3 H+  (cytosol)
   Genes: fes

47. Enterobactin hydrolase
   Enterochelin + H2O => 2-3-dihydroxybenzoylserine trimer  (cytosol)
   Genes: fes

48. Fe-enterobactin reduction (Fe(III)-unloading)
   2 Fe-enterobactin + Reduced FMN => 2 Enterochelin + 2 Fe2+ + FMN + 2 H+  (cytosol)

49. Fe-enterobactin reduction (Fe(III)-unloading)
   2 Fe-enterobactin + Reduced riboflavin => 2 Enterochelin + 2 Fe2+ + 2 H+ + Riboflavin  (cytosol)

50. Enterochelin Esterase (Fe containing)
   Fe-enterobactin + 3 H2O => 3 2,3-dihydroxybenzoylserine + Iron (Fe3+) + 3 H+  (cytosol)
   Genes: fes

51. FMNH2-dependent monooxygenase, EC 1.14.14.5
   Reduced FMN + Isethionic acid + O2 => FMN + Glycolaldehyde + H2O + H+ + Sulfite  (cytosol)
   Genes: ssuD

52. Enterochelin transport (secretion periplasm)
   Enterochelin [periplasm] + H+ [periplasm] => Enterochelin [extracellular space] + H+ [cytosol]
   Genes: tolC

53. Enterobactin Fe(III) binding (spontaneous)
   Enterochelin + Iron (Fe3+) => Fe-enterobactin  (extracellular space)
   Genes: none (spontaneous)

54. FMNH2-dependent monooxygenase (methanesulfonate), EC 1.14.14.34, 1.14.14.5
   Reduced FMN + Methanesulfonate + O2 => Formaldehyde + FMN + H2O + H+ + Sulfite  (cytosol)
   Genes: ssuD

55. FMNH2-dependent monooxygenase (ethanesulfonate)
   Ethanesulfonate + Reduced FMN + O2 => Acetaldehyde + FMN + H2O + H+ + Sulfite  (cytosol)
   Genes: ssuD

56. FMNH2-dependent monooxygenase (butanesulfonate), EC 1.14.14.5
   Butanesulfonate + Reduced FMN + O2 => Butanal + FMN + H2O + H+ + Sulfite  (cytosol)
   Genes: ssuD

57. Ferroxamine transport via ABC system (periplasm)
   ATP [cytosol] + Generic ferrioxamine-Fe-III [periplasm] + H2O [cytosol] => ADP [cytosol] + Generic ferrioxamine-Fe-III [cytosol] + H+ [cytosol] + Phosphate [cytosol]
   Genes: fhuB and fhuC and fhuD

58. Ferroxamine reductase
   FADH2 + 2 Generic ferrioxamine-Fe-III => FAD + 2 Fe2+ + 2 Ferroxamine minus Fe(3) + 2 H+  (cytosol)
   Genes: fhuF

59. Ferroxamine (minus Fe3) secretion (to periplasm)
   Ferroxamine minus Fe(3) [cytosol] + H+ [periplasm] => Ferroxamine minus Fe(3) [periplasm] + H+ [cytosol]

60. Ferroxamine (minus Fe3) secretion (to extracellular)
   Ferroxamine minus Fe(3) [periplasm] + H+ [periplasm] => Ferroxamine minus Fe(3) [extracellular space] + H+ [cytosol]

61. Ferroxamine Fe3-loading reaction (spontaneous)
   Iron (Fe3+) + Ferroxamine minus Fe(3) => Generic ferrioxamine-Fe-III  (extracellular space)
   Genes: none (spontaneous)

62. Ferroxamine reductase
   2 Generic ferrioxamine-Fe-III + Reduced FMN => 2 Fe2+ + 2 Ferroxamine minus Fe(3) + FMN + 2 H+  (cytosol)
   Genes: fhuF

63. Ferroxamine reductase
   2 Generic ferrioxamine-Fe-III + Reduced riboflavin => 2 Fe2+ + 2 Ferroxamine minus Fe(3) + 2 H+ + Riboflavin  (cytosol)
   Genes: fhuF

64. Mercury (Hg+2) ABC transporter (periplasm)
   ATP [cytosol] + H2O [cytosol] + Mercury charged 2 [cytosol] => ADP [cytosol] + H+ [cytosol] + Mercury charged 2 [periplasm] + Phosphate [cytosol]
   Genes: zntA

65. Mercury (Hg+2) transport out via proton antiport (periplasm)
   H+ [periplasm] + Mercury charged 2 [cytosol] => H+ [cytosol] + Mercury charged 2 [periplasm]
   Genes: fieF

66. Hydrogen sulfide oxidation
   Hydrogen sulfide + 2 O2 => 2 H+ + Sulfate  (cytosol)

67. Molybdate transport via ABC system (periplasm), EC 3.6.3.29
   ATP [cytosol] + H2O [cytosol] + Molybdate [periplasm] => ADP [cytosol] + H+ [cytosol] + Molybdate [cytosol] + Phosphate [cytosol]
   Genes: (modA and modB and modC) or (cysA and cysU and cysW and sbp) or (cysA and cysP and cysU and cysW)

68. Magnesium (Mg+2) transport in/out via proton antiport (periplasm)
   2 H+ [cytosol] + Magnesium [periplasm] <=> 2 H+ [periplasm] + Magnesium [cytosol]

69. Magnesium (+2) transport in via diffusion
   Magnesium [periplasm] => Magnesium [cytosol]
   Genes: corA

70. Magnesium (Mg+2) ABC transporter (ubtake, periplasm), EC 3.6.3.2
   ATP [cytosol] + H2O [cytosol] + Magnesium [periplasm] => ADP [cytosol] + H+ [cytosol] + Magnesium [cytosol] + Phosphate [cytosol]
   Genes: mgtA

71. Nitrious oxide transport (diffusion)
   Nitrous oxide [periplasm] <=> Nitrous oxide [cytosol]
   Genes: none (spontaneous)

72. O2 transport via diffusion (periplasm)
   O2 [periplasm] <=> O2 [cytosol]
   Genes: none (spontaneous)

73. NO transport (diffusion)
   Nitric oxide [periplasm] <=> Nitric oxide [cytosol]
   Genes: none (spontaneous)

74. Sodium proton antiporter (H:NA is 1.5) (periplasm)
   3 H+ [periplasm] + 2 Sodium [cytosol] => 3 H+ [cytosol] + 2 Sodium [periplasm]
   Genes: nhaB

75. Sodium proton antiporter (H:NA is 2) (periplasm)
   2 H+ [periplasm] + Sodium [cytosol] => 2 H+ [cytosol] + Sodium [periplasm]
   Genes: nhaA

76. Sodium transport out via proton antiport (cytoplasm to periplasm)
   H+ [periplasm] + Sodium [cytosol] => H+ [cytosol] + Sodium [periplasm]
   Genes: cmr or chaA

77. Phosphate reversible transport via symport (periplasm)
   H+ [periplasm] + Phosphate [periplasm] <=> H+ [cytosol] + Phosphate [cytosol]
   Genes: pitB

78. Phosphate transport via ABC system (uptake, periplasm), EC 3.6.3.27
   ATP [cytosol] + H2O [cytosol] + Phosphate [periplasm] => ADP [cytosol] + H+ [cytosol] + 2 Phosphate [cytosol]
   Genes: pstA and pstB and pstC and pstS

79. Ammonia reversible transport (periplasm)
   Ammonium [periplasm] <=> Ammonium [cytosol]
   Genes: amtB (can also be spontaneous)

80. Selenate transport via proton symport (periplasm)
   2 H+ [periplasm] + Selenate [periplasm] => 2 H+ [cytosol] + Selenate [cytosol]
   Genes: cysA and cysP and cysU and cysW

81. Selenate reductase
   Menaquinol 8 + Selenate => H2O + Menaquinone 8 + Selenite  (cytosol)
   Genes: ynfE and ynfF and ynfG and ynfH

82. Selenate glutathione reductase
   4 Reduced glutathione + 2 H+ + Selenite => Selenodiglutathione + Oxidized glutathione + 3 H2O  (cytosol)

83. Selenate glutathione reductase II
   Selenodiglutathione + H+ + NADPH => Glutathiolselenolate + Reduced glutathione + NADP+  (cytosol)

84. Selenate glutathione reductase III
   Glutathiolselenolate + NADPH => Reduced glutathione + NADP+ + Selenide  (cytosol)

85. Arsenate reductase, EC 1.20.4.1
   Arsenate + 2 Reduced glutathione => Arsenite + Oxidized glutathione + H2O  (cytosol)
   Genes: arsC and grxB

86. Selenite transport via proton symport (periplasm)
   H+ [periplasm] + Selenite [periplasm] => H+ [cytosol] + Selenite [cytosol]
   Genes: cysA and cysP and cysU and cysW

87. SO2 transport via diffusion (periplasm)
   Sulfur dioxide [periplasm] <=> Sulfur dioxide [cytosol]
   Genes: none (spontaneous)

88. Sulfate transport in via proton symport (periplasm to cytoplasm)
   H+ [periplasm] + Sulfate [periplasm] => H+ [cytosol] + Sulfate [cytosol]
   Genes: ychM

89. Sulfate transport via ABC system (periplasm), EC 3.6.3.25
   ATP [cytosol] + H2O [cytosol] + Sulfate [periplasm] => ADP [cytosol] + H+ [cytosol] + Phosphate [cytosol] + Sulfate [cytosol]
   Genes: (cysA and cysP and cysU and cysW) or (modA and modB and modC) or (cysA and cysU and cysW and sbp)

90. Thiosulfate transport via ABC system (periplasm), EC 3.6.3.25
   ATP [cytosol] + H2O [cytosol] + Thiosulfate [periplasm] => ADP [cytosol] + H+ [cytosol] + Phosphate [cytosol] + Thiosulfate [cytosol]
   Genes: (cysA and cysP and cysU and cysW) or (cysA and cysU and cysW and sbp)

91. Tungstate transport via ABC system (periplasm), EC 3.6.3.55
   ATP [cytosol] + H2O [cytosol] + Tungstate [periplasm] => ADP [cytosol] + H+ [cytosol] + Phosphate [cytosol] + Tungstate [cytosol]
   Genes: modA and modB and modC

92. Salmochelin S4 Fe III binding spontaneous
   Iron (Fe3+) + Salmochelin-S4 => Salmochelin-S4-Fe-III  (extracellular space)
   Genes: none (spontaneous)

93. Salmochelin S4 Fe III transport via ABC system periplasm
   ATP [cytosol] + H2O [cytosol] + Salmochelin-S4-Fe-III [periplasm] => ADP [cytosol] + H+ [cytosol] + Phosphate [cytosol] + Salmochelin-S4-Fe-III [cytosol]
   Genes: fepB and fepC and fepD and fepG

94. Salmochelin s2 Fe III sequestration
   Iron (Fe3+) + Salmochelin-S2 => Salmochelin-S2-Fe-III  (extracellular space)
   Genes: none (spontaneous)

95. Salmochelin s2 Fe III transport via ABC system periplasm
   ATP [cytosol] + H2O [cytosol] + Salmochelin-S2-Fe-III [periplasm] => ADP [cytosol] + H+ [cytosol] + Phosphate [cytosol] + Salmochelin-S2-Fe-III [cytosol]
   Genes: fepB and fepC and fepD and fepG

96. Cadmium (Cd+2) ABC transporter (periplasm), EC 3.6.3.46, 3.6.3.3
   ATP [cytosol] + Cadmium [cytosol] + H2O [cytosol] => ADP [cytosol] + Cadmium [periplasm] + H+ [cytosol] + Phosphate [cytosol]
   Genes: zntA

97. Cadmium (+2) transport in via permease (no H+)
   Cadmium [periplasm] => Cadmium [cytosol]
   Genes: ygiE

98. Cadmium (Cd+2) transport out via proton antiport (periplasm)
   Cadmium [cytosol] + H+ [periplasm] => Cadmium [periplasm] + H+ [cytosol]
   Genes: fieF or zitB

99. Cobalt (Co+2) ABC transporter (periplasm)
   ATP [cytosol] + Co2+ [cytosol] + H2O [cytosol] => ADP [cytosol] + Co2+ [periplasm] + H+ [cytosol] + Phosphate [cytosol]
   Genes: zntA

100. Cobalt transport in via permease (no H+)
   Co2+ [periplasm] => Co2+ [cytosol]
   Genes: ygiE or corA

101. Cobalt (Co+2) transport out via proton antiport (periplasm)
   Co2+ [cytosol] + H+ [periplasm] => Co2+ [periplasm] + H+ [cytosol]
   Genes: zitB or fieF

102. Potassium ABC transporter (periplasm), EC 3.6.3.10, 3.6.3.12
   ATP [cytosol] + H2O [cytosol] + Potassium [periplasm] => ADP [cytosol] + H+ [cytosol] + Potassium [cytosol] + Phosphate [cytosol]
   Genes: kdpA and kdpB and kdpC

103. Potassium transport out via proton antiport (periplasm)
   H+ [periplasm] + Potassium [cytosol] => H+ [cytosol] + Potassium [periplasm]
   Genes: chaA or cmr or kefC

104. Potassium transport in via proton symport (periplasm)
   H+ [periplasm] + Potassium [periplasm] => H+ [cytosol] + Potassium [cytosol]
   Genes: (sapD and trkA and trkH) or kch or trkD

105. Manganese (Mn+2) transport out via proton antiport (periplasm)
   H+ [periplasm] + Manganese [cytosol] => H+ [cytosol] + Manganese [periplasm]
   Genes: fieF or zitB

106. Manganese transport in via permease (no H+)
   Manganese [periplasm] => Manganese [cytosol]
   Genes: ygiE

107. Nitrate transport in via nitrite antiport (periplasm)
   Nitrite [cytosol] + Nitrate [periplasm] => Nitrite [periplasm] + Nitrate [cytosol]
   Genes: narK

108. Nitrite transport in via proton symport, reversible (periplasm)
   H+ [periplasm] + Nitrite [periplasm] <=> H+ [cytosol] + Nitrite [cytosol]
   Genes: nirC or narK

109. Nickle (Ni+2) ABC transporter (periplasm), EC 3.6.3.24
   ATP [cytosol] + H2O [cytosol] + Nickel [cytosol] => ADP [cytosol] + H+ [cytosol] + Nickel [periplasm] + Phosphate [cytosol]
   Genes: zntA

110. Nickel (+2) transport in via permease (no H+)
   Nickel [periplasm] => Nickel [cytosol]
   Genes: corA

111. Nickle (Ni+2) transport out via proton antiport (periplasm)
   H+ [periplasm] + Nickel [cytosol] => H+ [cytosol] + Nickel [periplasm]
   Genes: fieF or zitB

112. Nickel transport via ABC system (uptake, periplasm), EC 3.6.3.24
   ATP [cytosol] + H2O [cytosol] + Nickel [periplasm] => ADP [cytosol] + H+ [cytosol] + Nickel [cytosol] + Phosphate [cytosol]
   Genes: (nikA and nikB and nikC and nikD and nikE) or mgtA

113. Zinc (Zn+2) ABC transporter, efflux (periplasm), EC 3.6.3.5
   ATP [cytosol] + H2O [cytosol] + Zinc [cytosol] => ADP [cytosol] + H+ [cytosol] + Phosphate [cytosol] + Zinc [periplasm]
   Genes: zntA

114. Zinc transport in via permease (no H+)
   Zinc [periplasm] => Zinc [cytosol]
   Genes: ygiE

115. Zinc (Zn+2) transport out via proton antiport (periplasm)
   H+ [periplasm] + Zinc [cytosol] => H+ [cytosol] + Zinc [periplasm]
   Genes: fieF or zitB

116. Zinc (Zn+2) transport via ABC system (periplasm), EC 3.6.3.5
   ATP [cytosol] + H2O [cytosol] + Zinc [periplasm] => ADP [cytosol] + H+ [cytosol] + Phosphate [cytosol] + Zinc [cytosol]
   Genes: znuA and znuB and znuC